FAIM: pathway-derived functional interactions
Reactome functional interaction network. Organism: Homo sapiens.

FAIM is functionally linked, without direction, to [same complex, shared input] NGF, NTRK1.